Sodium butyrate (USP)
KEGG drug D08998

Properties:
  Formula: C4H7O2. Na
  Exact mass: 110.0344
  Mol weight: 110.09

Efficacy:
  Food additive (veterinary)

Cross-references:
  CAS: 156-54-7
  PubChem: 96025681
  ChEBI: 64103
  LigandBox: D08998
  J-GLOBAL: J21.150H
